Ethylene oxide (cpd03957) in ModelSEED biochemistry

formula C2H4O, charge 0, mass 44.0; SMILES C1CO1; InChIKey IAYPIBMASNFSPL-UHFFFAOYSA-N

Synonyms: 1,2-epoxyethane; oxirane

KEGG C06548; MetaCyc CPD-19003

Formed in:
- NADH + O2 + H+ + Ethylene => H2O + NAD + Ethylene oxide (rxn03744, EC 1.14.13.69)
- 2-hydroxyethyl-CoM <=> CoM + Ethylene oxide (rxn47368)
Consumed in:
- NAD + CoA + Ethylene oxide <=> NADH + Acetyl-CoA + H+ (rxn03653, EC 1.1.1.-)
- H2O + Ethylene oxide <=> 1,2-Ethanediol (rxn04074, EC 3.3.2.10)
- NAD + CoA + Ethylene oxide => NADH + ADP + Acetyl-CoA (rxn31700, EC 1.1.1.-)